Organism: Lachnoclostridium phytofermentans (strain ATCC 700394 / DSM 18823 / ISDg) (Clostridium phytofermentans)

Sub-pathway: XMP from xanthine
Step 1 of 1: Xanthine phosphoribosyltransferase, gene xpt (Cphy_3381), UniProt A9KTA4, EC 2.4.2.22
  XMP + diphosphate = xanthine + 5-phospho-alpha-D-ribose 1-diphosphate [RHEA:10800]
  Location: Cytoplasm
  Function: Converts the preformed base xanthine, a product of nucleic acid breakdown, to xanthosine 5'-monophosphate (XMP), so it can be reused for RNA or DNA synthesis.
  Evidence for the pathway: by sequence model

Pathway: XMP biosynthesis via salvage pathway (purine metabolism) in Lachnoclostridium phytofermentans (strain ATCC 700394 / DSM 18823 / ISDg) (Clostridium phytofermentans).
